Automatic matches of the figure's words to Homo sapiens gene names (unchecked): GSK3B, CTNNB1, CAT, NIN, BCL9, APC, CP

Caption: (A) When there is an absence of Wnt ligand, the cascade is ‘off’ and β-catenin is recruited to the APC and axin complex. This allows β-catenin to be phosphorylated by CK1α and GSK3β, and then subsequently ubiquitylated by β-TrCP. Following ubiquitylation, β-catenin is directed to the proteasome to be degraded. Low levels of cytoplasmic β-catenin repress gene transcription of Wnt targets by LEC and TCF. (B) In the canonical pathway, Wnt ligands binds to the FRDZ receptor and LPR5/6, which are phosphorylated by CK1α and GSK3β. It evokes DVL to interact with p-FRDZ, leading to the inactivation of the destruction complex, preventing β-catenin degradation. Stabilized, β-catenin translocate into the nucleus and increases gene transcription by forming a complex with TCF, LEF and the co-factors PYGO, BCL9, and CBP. In melanoma cells, WNT1 and WNT3A are the major ligands responsible for the constant activation of Wnt canonical pathway, leading to β-catenin stabilization in the cytosol, which favors melanoma progression. Abbreviations: APC, adenomatous polyposis coli; CBP, cAMP response element-binding protein; CK1α, casein kinase 1α, DVL, dishevelled; GSK3β, glycogen synthase kinase 3β; LEF, lymphoid enhanced transcription factor; PYGO, Pygopus; TCF, T-cell transcription factor; β-TrCP, β-transducin repeat-containing protein.
Paper: Exploring major signaling cascades in melanomagenesis: a rationale route for targetted skin cancer therapy. Paola M. Dantonio, et al. Biosci Rep. 2018 Oct 31;38(5):BSR20180511. PMC6167501, F4
Pathway figure: Exploring major signaling cascades in melanomagenesis: a rationale route for targetted skin cancer therapy
